Source: MetaCyc pathway diagram

Processes:
1. a malonyl-[acp] + H+ + an acetyl-[acp] => CO2 + acyl-carrier protein + an acetoacetyl-[acp]
   catalysed by: KASII (inhibited by thiolactomycin, cerulenin); KASI (inhibited by cerulenin, iodoacetamide, thiolactomycin); fatty acid synthase, α subunit; fatty acid synthase; YER061C
2. malonyl-CoA + acyl-carrier protein => a malonyl-[acp] + coenzyme A
   catalysed by: fatty acid synthase, β subunit; MCT [membrane]; malonyl-CoA:ACP transacylase; fatty acid synthase; YOR221C; FabD; FabD (inhibited by coenzyme A, p-chloromercuribenzoate, a malonyl-[acp], iodoacetamide, acetyl-CoA, N-ethylmaleimide); [acyl-carrier protein] S-malonyltransferase
3. a malonyl-[acp] + H+ => CO2 + an acetyl-[acp]
   catalysed by: KASI
4. an acetyl-[acp] + coenzyme A <=> acyl-carrier protein + acetyl-CoA
   catalysed by: fatty acid synthase; fatty acid synthase, β subunit; KASIII (inhibited by N-ethylmaleimide, pantetheine, thiolactomycin, coenzyme A, iodoacetamide)
5. a [carboxyl-carrier protein dimer]-N6-carboxybiotinyl-L-lysine + acetyl-CoA => a [biotin carboxyl-carrier-protein dimer]-N6-biotinyl-L-lysine + malonyl-CoA
   catalysed by: acetyl-CoA carboxyltransferase (AccD, AccA) (inhibited by moiramide B, an acyl-[acyl-carrier protein], dethiobiotin, a pyrrolidine dione); acetyl-CoA carboxylase 1; acetyl-/propionyl-coenzyme A carboxylase (AccA3, AccD6); acetyl-CoA carboxyltransferase (acetyl-CoA carboxyltransferase β subunit, At2g38040); acyl CoA carboxylase (AccB, AccC, PccB) (needs or is activated by Mg2+) (inhibited by (R)-methylmalonyl-CoA, succinyl-CoA, coenzyme A, malonyl-CoA); acyl CoA carboxylase holoenzyme (acyl CoA carboxylase biotin carboxyl carrier protein subunit, acyl CoA carboxylase biotin carboxylase subunit, acyl CoA carboxylase carboxyltransferase subunit); acetyl-CoA carboxyltransferase (AccD, AccA); acetyl-CoA carboxylase 2
6. a malonyl-[acp] + acetyl-CoA + H+ => coenzyme A + CO2 + an acetoacetyl-[acp]
   catalysed by: KAS III; KASIII (inhibited by an acyl-[acyl-carrier protein], thiolactomycin); FabY; Fas

The pathway described above is: superpathway of fatty acid biosynthesis initiation

Identifier: FASYN-INITIAL-PWY
